Relations of Homo sapiens ELOC in Comparative Toxicogenomics Database, through Pathway Commons
Gene-to-gene relations here were derived automatically, often by joining two papers through a shared chemical. They need not mean that one gene acts on the other.

ELOC has its expression controlled by NOG [PMID 27188386].
ELOC has its state changed by ABCB1 [PMID 25728017, 28903495]; ALAD [PMID 16341691, 19515364, 20510440, 28903495, 30025905, 30081045]; ALDH2 [PMID 28212632, 28903495]; AQP7 [PMID 11972053, 32406909]; AQP9 [PMID 11972053, 19341753, 32406909]; AS3MT [PMID 28537708, 32406909]; BACH1 [PMID 28903495, 36096218]; CTSL [PMID 23968587, 32406909]; GCLM [PMID 25728017, 28903495]; GSTO1 [PMID 16930657, 32406909]; GSTT1 [PMID 25728017, 28903495]; HECTD4 [PMID 28212632, 28903495]; MT2A [PMID 22005883, 28903495]; MYL2 [PMID 28212632, 28903495]; PNP [PMID 12928150, 19248796, 32406909]; SLC11A2 [PMID 25483413, 28903495]; SLC4A7 [PMID 17687451, 28903495]; SLCO1B1 [PMID 16479312, 32406909]; STIM1 [PMID 24953315, 28903495]; TRPC1 [PMID 24953315, 28903495]; VDR [PMID 19515364, 20692022, 23433214, 28903495].
ELOC is affected by 2,3,7,8-tetrachlorodibenzodioxine [PMID 15056799, 32109520, 33387578]; 3,3',5,5'-tetrabromobisphenol A [PMID 31675489]; 4-hydroxynon-2-enal [PMID 12419474]; Arsenic [PMID 25304211]; Lactic Acid [PMID 30851411]; Resveratrol [PMID 23557933]; acrolein [PMID 32699268]; alpha-pinene [PMID 32699268]; arsenite(3-) [PMID 32406909]; bisphenol A [PMID 31675489, 34186270]; cadmium dichloride [PMID 24527689]; chloropicrin [PMID 26352163]; copper(II) sulfate [PMID 19549813]; dinophysistoxin 1 [PMID 28939011]; dorsomorphin [PMID 27188386]; doxorubicin [PMID 29803840]; ivermectin [PMID 32959892]; lead(0) [PMID 28903495]; okadaic acid [PMID 28939011]; ozone [PMID 32699268]; paracetamol [PMID 22230336]; phenylmercury acetate [PMID 26272509, 27188386]; rotenone [PMID 33512557]; valproic acid [PMID 23179753, 29154799]; volatile organic compound [PMID 32699268].
ELOC is affected by vorinostat [PMID 27188386].
ELOC is in a complex with G3BP1.